Relations of Homo sapiens ECE2 in Comparative Toxicogenomics Database, through Pathway Commons
Gene-to-gene relations here were derived automatically, often by joining two papers through a shared chemical. They need not mean that one gene acts on the other.

ECE2 has its expression controlled by NOG [PMID 27188386].
ECE2 is affected by 17beta-estradiol [PMID 21453500, 31614463]; CGP 52608 [PMID 28238834]; Delta(9)-tetrahydrocannabinol [PMID 29691375]; afimoxifene [PMID 21233418]; aflatoxin B1 [PMID 27153756]; all-trans-retinoic acid [PMID 23724009]; atrazine [PMID 22378314, 25929836]; benzo[a]pyrene [PMID 27901495]; bis(2-ethylhexyl) phthalate [PMID 31163220]; caffeine [PMID 35688186]; cisplatin [PMID 19561079, 27594783]; clothianidin [PMID 31626844]; copper(II) sulfate [PMID 19549813]; dorsomorphin [PMID 27188386]; estrogen [PMID 21233418]; ethyl methanesulfonate [PMID 23649840]; formaldehyde [PMID 23649840]; methotrexate [PMID 24449571]; methyl methanesulfonate [PMID 23649840]; nickel atom [PMID 25583101]; progesterone [PMID 21453500]; selenomethionine [PMID 17222674]; valproic acid [PMID 23179753, 26272509, 27188386, 29154799].
ECE2 is in a complex with RORA.